# 3-Hydroxypropionyl-CoA + Orthophosphate + ADP <=> 3-Hydroxypropanoate + CoA + ATP
KEGG reaction R03157

[Equation]
3-Hydroxypropionyl-CoA + Orthophosphate + ADP <=> 3-Hydroxypropanoate + CoA + ATP

[Compounds]
* ATP (C00002, C10H16N5O13P3)
* ADP (C00008, C10H15N5O10P2)
* Orthophosphate (C00009, H3PO4)
* CoA (C00010, C21H36N7O16P3S)
* 3-Hydroxypropanoate (C01013, C3H6O3)
* 3-Hydroxypropionyl-CoA (C05668, C24H40N7O18P3S)

[Substrate-product pairs]
* ATP / ADP (RC00002)
* CoA / 3-Hydroxypropionyl-CoA (RC00004)
* 3-Hydroxypropanoate / 3-Hydroxypropionyl-CoA (RC00014)

[Pathways]
* Other carbon fixation pathways (map00720)
* Microbial metabolism in diverse environments (map01120)

[Enzymes]
* (EC 6.2.1.-)

[Orthologs]
* 3-hydroxypropionyl-CoA synthetase (ADP-forming) (K18594)

[Comment]
* 3-hydroxypropionyl-CoA synthetase (ADP-forming)

[Cross-references]
* RHEA: 67139
